Reaction catalysed:
- 1D-myo-inositol hexakisphosphate + H2O = 1D-myo-inositol 1,2,3,5,6-pentakisphosphate + phosphate
Rhea reactions: 1D-myo-inositol hexakisphosphate + H2O = 1D-myo-inositol 1,2,3,5,6-pentakisphosphate + phosphate (RHEA:20960)

This is EC 3.1.3.26, 4-phytase.
Other names: 6-phytase (name based on 1L-numbering system and not 1D-numbering); phytase; phytate 6-phosphatase
Class: Hydrolases (EC 3.-.-.-) > Acting on ester bonds (EC 3.1.-.-) > Phosphoric monoester hydrolases (EC 3.1.3.-)
